Understanding the Slow Depletion of Memory CD4+ T Cells in HIV Infection (CellML model, repository ModelEngineering/ExplorerSB)

Publication: PMID 17518516

This CellML version of the model has been checked in COR and PCEnv. The units are consistent and the original source code was used to fix the CellML model such that it now runs to recreate the published results. The original paper contains three different mathematical models and this particular CellML model represents the third model of self-renewing memory CD4+ T cell homeostasis in the presence of HIV infection and includes both homeostatically activated, and antigen- or bystander-activated cells.
ABSTRACT: BACKGROUND: The asymptomatic phase of HIV infection is characterised by a slow decline of peripheral blood CD4(+) T cells. Why this decline is slow is not understood. One potential explanation is that the low average rate of homeostatic proliferation or immune activation dictates the pace of a "runaway" decline of memory CD4(+) T cells, in which activation drives infection, higher viral loads, more recruitment of cells into an activated state, and further infection events. We explore this hypothesis using mathematical models. METHODS AND FINDINGS: Using simple mathematical models of the dynamics of T cell homeostasis and proliferation, we find that this mechanism fails to explain the time scale of CD4(+) memory T cell loss. Instead it predicts the rapid attainment of a stable set point, so other mechanisms must be invoked to explain the slow decline in CD4(+) cells. CONCLUSIONS: A runaway cycle in which elevated CD4(+) T cell activation and proliferation drive HIV production and vice versa cannot explain the pace of depletion during chronic HIV infection. We summarize some alternative mechanisms by which the CD4(+) memory T cell homeostatic set point might slowly diminish. While none are mutually exclusive, the phenomenon of viral rebound, in which interruption of antiretroviral therapy causes a rapid return to pretreatment viral load and T cell counts, supports the model of virus adaptation as a major force driving depletion.
The original paper reference is cited below:
Understanding the slow depletion of memory CD4+ T cells in HIV infection, Andrew Yates, Jaroslav Stark, Nigel Klein, Rustom Antia, and Robin Callard, 2007, PLoS Medicine, volume 4, issue 5, 948-955. PubMed ID: 17518516

Component x
  values: x = 1
  d(x)/dtime = 2 * r * y + 0.1 * mu * w - (a * x * (1 - x / kappa) + d1 * x * x / kappa + alpha * x)
Component y
  values: y = 0
  d(y)/dtime = a * x * (1 - x / kappa) - ((r + d2) * y + p * z * y)
  d2 = (-99 * a * d1 + a * r + d1 * r) / (a - d1)
Component w
  values: w = 0, f = 100
  d(w)/dtime = f * alpha * x - (mu * w + p * w * z)
Component z
  values: z = 0.01, v = 0.5 first order rate constant
  d(z)/dtime = p * z * (y + w) - v * z
Component model_parameters
  values: a = 0.03333 first order rate constant, d1 = 0.005 first order rate constant, r = 1 first order rate constant, p = 200 first order rate constant, mu = 0.023 first order rate constant, kappa = 1
  alpha = 0.01 * a